EPO receptor signaling
Organism: Gallus gallus. WikiPathways WP768.
This pathway was inferred from Homo sapiens pathway WP581(r22574)] with a 74% conversion rate.
Classified as: erythropoietin signaling pathway

The erythropoietin receptor is a 66 kDa peptide and is a member of the cytokine receptor family. The receptor is tyrosine phosphorylated upon binding by erythropoietin and associates with and activates the tyrosine kinase, JAK2, which activates different intracellular pathways including: Ras/MAP kinase, phosphatidylinositol 3-kinase and STAT transcription factors. The stimulated erythropoietin receptor appears to have a role in erythroid cell survival. Defects in the erythropoietin receptor may produce erythroleukemia and familial erythrocytosis. Source: Wikipedia

This pathway is based on ScienceSlides.

Steps of the pathway:
- EPO leads to EPOR
- PTPRU inhibits JAK2
- JAK2 leads to P; P (2xRCJMB04_17i9 (STAT1) complex)
- P (GRB2:RAF1:SOS1:IRS2:JAK2:IRS1:RASA1 complex) leads to MAP2K1
- P leads to P; P (STAT5B (STAT5A):STAT5A complex)
- SOCS1:CISH complex inhibits JAK2
- P leads to P; P (2xSTAT3 complex)

Gene products (22): JAK2, SRC, PIK3CG, GRB2, SHC1, PDK1, STAT1, MAP2K1, MAP2K2, AKT1, MAPK3, SOCS1, STAT5A, CISH, STAT3, PTPRC, PTPRU, RAF1, SOS1, IRS2, IRS1, RASA1

References:
- Zhu Y et al. (1994) The molecular physiology of erythropoietin and the erythropoietin receptor. Curr Opin Hematol. PMID 9371269
- Lacombe C et al. (1999) The molecular biology of erythropoietin. Nephrol Dial Transplant. PMID 10334664